One lipid class (a kind of Globoside Gb4Cer), from SwissLipids.
SMILES: [C@H]([C@@H](CCCCCCCCCCCCCCC)O)(NC(=O)*)CO[C@@H]1O[C@@H]([C@@H](O[C@@H]2O[C@@H]([C@H](O[C@@H]3[C@@H]([C@@H](O[C@H]4[C@@H]([C@H]([C@@H](O)[C@H](O4)CO)O)NC(C)=O)[C@H]([C@@H](CO)O3)O)O)[C@@H]([C@H]2O)O)CO)[C@@H]([C@H]1O)O)CO

This is Globoside Gb4Cer (d18:0).